Effect of angiogenesis in CRC
The Wnt/β-catenin signaling pathway in colorectal cancer: mechanism and intervention of traditional Chinese medicine and chemical compound. Sha Zeng, et al. Front Pharmacol. 2025;16(NA). PMC12041774, F3

The effect of angiogenesis in CRC. When colorectal cells are chronically stimulated by inflammation, mechanisms that trigger abnormal cell proliferation are activated. Simultaneously, the Wnt/β-catenin signaling pathway is abnormally activated, resulting in increased expression of VEGF and VEGF2-factors associated with angiogenesis. This further promotes the proliferation of cancer cells and the formation of blood vessels. (The figure was created by Figdraw, https://www.figdraw.com/static/index.html#/)

Possible Homo sapiens genes, matched automatically to the figure's text: LRP5, LRP6, GSK3B, CTNNB1, APC, IL6
